pyridoxal 5'-phosphate salvage I

Organism: Arabidopsis thaliana
Source: AraCyc 15.0

Reaction steps:
1. ATP + pyridoxamine => H+ + ADP + pyridoxamine 5'-phosphate (EC 2.7.1.35; PYRAMKIN-RXN)
   enzyme: pyridoxal kinase, encoded by SOS4 (AT5G37850.1); evidence: experimental, PMID 12244454, 11910005, 12068103
2. oxygen + H2O + pyridoxamine 5'-phosphate => ammonium + hydrogen peroxide + pyridoxal 5'-phosphate (EC 1.4.3.5; PMPOXI-RXN)
   enzyme: pyridoxamine-phosphate oxidase, encoded by AT5G49970.1; evidence: computational, experimental, PMID 17224143
   enzyme: pyridoxal 5'-phosphate synthase, encoded by AT2G46580.1; evidence: computational
3. ATP + pyridoxine => H+ + ADP + pyridoxine 5'-phosphate (EC 2.7.1.35; PNKIN-RXN)
   enzyme: pyridoxal kinase, encoded by SOS4 (AT5G37850.1); evidence: experimental, PMID 12244454, 12068103, 11910005
4. oxygen + pyridoxine 5'-phosphate => hydrogen peroxide + pyridoxal 5'-phosphate (EC 1.4.3.5; PNPOXI-RXN)
   enzyme: pyridoxamine-phosphate oxidase, encoded by AT5G49970.1; evidence: computational, experimental, PMID 17224143
   enzyme: pyridoxal 5'-phosphate synthase, encoded by AT2G46580.1; evidence: computational
5. ATP + pyridoxal => H+ + ADP + pyridoxal 5'-phosphate (EC 2.7.1.35; PYRIDOXKIN-RXN)
   enzyme: pyridoxal kinase, encoded by SOS4 (AT5G37850.1); cofactors: Zn2+; Km ATP 98 µM, pyridoxal 688 µM; evidence: experimental, PMID 11910005, 12244454, 12068103

Genes (3): SOS4, PPOX, AT2G46580

Identifier: PLPSAL-PWY
Synonyms: vitamin B6 salvage I
Pathway class: Vitamin B6 Biosynthesis
Evidence: author statement, experimental
References: PMID 16157873, 17512961, 2192609, 10687384, 10024608, 15483325, 12244454, 11910005, 12068103, 7138019, 17224143

Summary:
General background: Vitamin B6 (VB6) exists in various forms such as the vitamers pyridoxal, pyridoxine and pyridoxamine from which the corresponding phosphorylated derivatives are formed. The active form of vitamin B6, i.e. pyridoxal 5'-phosphate (PLP) is metabolized via two pathways, the de novo biosynthetic pathway and the salvage pathway (this pathway) [PMID 16157873] [PMID 17512961]. 

VB6 is of essential importance for the survival of any organism as it acts as coenzyme for many enzymes (e.g. transaminases, decarboxylases, dehydratases, racemases) involved in the metabolism of amino acids [PMID 2192609]. In addition, VB6 has been shown to possess a perceived anti-oxidative property which biological significance however remains to be determined [PMID 10687384]. Animals do not have the metabolic ability to biosynthesize VB6 and have to intake the vitamin in their diet. It has been a subject of research to evaluate the evolution of the biosynthesis of vitamin B6 and derivatives in eubacteria, archaebacteria, and eukaryotes indicating the dynamic nature of this pathway, retention of enzymes/reactions involved in the interconversion of a range of vitamers [PMID 10024608] and the resulting differentiation of heterotrophy among the various species [PMID 15483325].

About the pathway: The pyridoxal 5'-phosphate salvage pathway comprises two main reactions catalyzed by pyridoxal kinase (PK) and pyridoxine 5'-phosphate oxidase (PPOX). The former enzyme catalyzes the transfer of a phosphate group from ATP to the 5-hydroxyl group of the B6 vitamers pyridoxal, pyridoxine and pyridoxamine, hence creating either the final pyridoxal 5'-phosphate (PLP) or the phosphorylated intermediates of pyridoxine and pyridoxamine. The enzyme has been isolated from and partially characterized in Arabidopsis thaliana being shown a close similarity to the structure of the mammalian counterpart enzyme [PMID 12244454]. In addition, pyridoxal kinase from Arabidopsis also was shown to contribute to the regulation of Na(+) and K(+) homeostasis [PMID 11910005] and root hair development in Arabidopsis [PMID 12068103].

The 5'-phosphorylated intermediates of pyridoxine and pyridoxamine are substrates for the bifunctional pyridoxine (pyridoxamine) 5'-phosphate oxidase (PPOX) catalyzing their oxidative conversion to pyridoxal 5'-phosphate (PLP). Two isoforms of this enzyme had been partially purified and characterized from wheat expressing different preferences for either pyridoxine 5'- phosphate alone or for both pyridoxine and pyridoxamine 5'-phosphate [PMID 7138019]. The gene encoding PPOX has also been cloned from Arabidopsis, recombinant expressed and partially characterized. In contrary to pyridoxal kinase (PK) predicted to be a cytosolic protein [PMID 12068103] the gene encoding pyridoxine (pyridoxamine) 5'-phosphate oxidase carries a N-terminal plastidial targeting signal [PMID 17224143].
